# SPON2
Organism: Homo sapiens
Protein name: Spondin-2

Receptors in cell-cell communication lists:
- ITGB2 (Integrin beta-2): listed by CellTalkDB, ConnectomeDB2025, EMBRACE (via LIANA), LIANA consensus, LRdb, NicheNet v2, OmniPath ligrecextra, Ramilowski 2015, connectomeDB2020, iTALK; secreted ligand; inferred from the human pair; putative; PMID 32196115, 30869196, 16105980
- ITGAM (Integrin alpha-M): listed by CellTalkDB, ConnectomeDB2025, LIANA consensus, LRdb, NicheNet v2, OmniPath ligrecextra, Ramilowski 2015, connectomeDB2020, iTALK; secreted ligand; inferred from the human pair; putative; PMID 30869196, 16105980
- ITGA4 (Integrin alpha-4): listed by ConnectomeDB2025, LIANA consensus, NicheNet v2, connectomeDB2020; secreted ligand; PMID 29440144, 16105980, 16917498
- ITGA5 (Integrin alpha-5): listed by ConnectomeDB2025, LIANA consensus, NicheNet v2, connectomeDB2020; secreted ligand; PMID 29440144, 16917498
- ITGB1 (Integrin beta-1): listed by ConnectomeDB2025, LIANA consensus, NicheNet v2, connectomeDB2020; secreted ligand; PMID 29440144, 16917498
- ITGB1+ITGA4: listed by ICELLNET v2; Cell adhesion; PMID 29440144
- ITGB1+ITGA5: listed by ICELLNET v2; Cell adhesion; PMID 29440144